Reaction: 4-hydroxy-2-oxopentanoate hydro-lyase (2-oxopent-4-enoate-forming)
KEGG reaction R02601

[Equation]
2-Hydroxy-2,4-pentadienoate + H2O <=> 4-Hydroxy-2-oxopentanoate

[Compounds]
  H2O (C00001, H2O)
  2-Hydroxy-2,4-pentadienoate (C00596, C5H6O3)
  4-Hydroxy-2-oxopentanoate (C03589, C5H8O4)

[Substrate-product pairs]
  2-Hydroxy-2,4-pentadienoate / 4-Hydroxy-2-oxopentanoate (RC00750)

[Pathways]
  Phenylalanine metabolism (map00360)
  Benzoate degradation (map00362)
  Dioxin degradation (map00621)
  Xylene degradation (map00622)
  Metabolic pathways (map01100)
  Microbial metabolism in diverse environments (map01120)
  Degradation of aromatic compounds (map01220)

[Modules]
  Trans-cinnamate degradation, trans-cinnamate => acetyl-CoA (M00545)
  Catechol meta-cleavage, catechol => acetyl-CoA / 4-methylcatechol => propanoyl-CoA (M00569)

[Enzymes]
  2-oxopent-4-enoate hydratase (EC 4.2.1.80)

[Orthologs]
  2-keto-4-pentenoate hydratase (mhpD, K02554): E. coli mhpD
  2-oxopent-4-enoate/cis-2-oxohex-4-enoate hydratase (bphH, xylJ, K18364)

[Cross-references]
  RHEA: 22583
